Kinetic measurements of one enzymatic reaction
Lactococcus lactis subsp. cremoris: Dipeptidases (EC 3.4.13), Q9AH13. Source: Purification and characterisation of a lactococcal aminoacylase (PMID 12682714).
  forward direction; rate law Michaelis-Menten; recombinant; pH 7, 30 °C; concentration(L-Alanyl-L-valine) 0.001 to 0.04 M, Vmax 0.001433 ± 0.0001817 mol s^-1 g^-1, concentration(unknown compound) 0.04 mg/ml, Km(L-Alanyl-L-valine) 0.01 ± 0.001 M

Reaction: H2O + L-Alanyl-L-valine <-> L-Alanine + L-Valine (SABIO-RK)